MNXR193754: reaction in the MetaNetX namespace

Reaction: (2Z,4E)-2,8-dihydroxy-8-methyl-6-oxonona-2,4-dienoate (MNXM1132797) + H(+) (MNXM1) = 3-(2-hydroxy-2-methylpropyl)benzene-1,2-diol (MNXM482458) + O2 (MNXM735438)
Mass and charge balanced.
Compounds:
- (2Z,4E)-2,8-dihydroxy-8-methyl-6-oxonona-2,4-dienoate (MNXM1132797; metacycM:CPD-24219), C10H13O5, charge -1, SMILES CC(C)(O)CC(=O)/C=C/C=C(\O)C(=O)[O-]
- H(+) (MNXM1; mnx:PROTON), H, charge 1, SMILES [H+]
- 3-(2-hydroxy-2-methylpropyl)benzene-1,2-diol (MNXM482458; metacycM:CPD-24218), C10H14O3, charge 0, SMILES CC(C)(O)CC1=CC=CC(O)=C1O
- O2 (MNXM735438; chebi:15379), O2, charge 0, SMILES O=O

The same reaction in each source database:
- MetaCyc RXN-22233: 3-(2-hydroxy-2-methylpropyl)benzene-1,2-diol + dioxygen => (2Z,4E)-2,8-dihydroxy-8-methyl-6-oxonona-2,4-dienoate + H+
